Possible Homo sapiens genes, matched automatically to the figure's text: FOSL1, FOS, JUND, FOSB, CYCS, TFF3, FOSL2, JUN, JUNB, SYN2, SYN3

Caption: Cellular model of song-regulated synapsin expression in NCM, depicting direct and indirect pathways of synapsin regulation. The activation of song-responsive auditory neurons in NCM triggers the activation of intracellular signaling cascades (arrows) that upregulate the expression of the syn2 and syn3 genes (direct pathway) and of genes encoding ITFs (indirect pathway, indicated by dashed arrows). Song-induced ITFs (possibly including ZENK and AP-1, the latter formed by c-Fos and c-Jun combined) act by negatively regulating the expression of syn genes. The blockade of synthesis of song-induced proteins by CYC relieves the suppressive effects of ITFs on syn expression.
Paper: Synapsins Are Late Activity-Induced Genes Regulated by Birdsong. Tarciso A. F. Velho, et al. J Neurosci. 2008 Nov 12;28(46):11871-11882. PMC2610538, Figure 9
Pathway figure: Cellular model of song-regulated synapsin expression in NCM, depicting direct and indirect pathways of synapsin regulation
